Equation: L-threonyl-[protein] + FAD = FMN-L-threonyl-[protein] + AMP + H(+)
Left side:
- L-threonyl-[protein]: GENERIC:11060; reactive part L-threonine residue (CHEBI:30013)
- FAD [FAD(3−)]: CHEBI:57692; formula C27H30N9O15P2, charge -3; SMILES Cc1cc2nc3c(=O)[n-]c(=O)nc-3n(C[C@H](O)[C@H](O)[C@H](O)COP(=O)([O-])OP(=O)([O-])OC[C@H]3O[C@@H](n4cnc5c(N)ncnc54)[C@H](O)[C@@H]3O)c2cc1C
Right side:
- FMN-L-threonyl-[protein]: GENERIC:11061; reactive part FMN-L-threonine residue (CHEBI:74257)
- AMP [adenosine 5'-monophosphate(2−)]: CHEBI:456215; formula C10H12N5O7P, charge -2; SMILES Nc1ncnc2c1ncn2[C@@H]1O[C@H](COP(=O)([O-])[O-])[C@@H](O)[C@H]1O
- H(+) [hydron]: CHEBI:15378; formula H, charge 1; SMILES [H+]
Reaction SMILES (left to right): *N[C@H](C(*)=O)[C@@H](C)O.CC1=CC2=C(C=C1C)N(C[C@H](O)[C@H](O)[C@H](O)COP(=O)([O-])OP(=O)([O-])OC[C@H]1O[C@@H](N3C=NC4=C3N=CN=C4N)[C@H](O)[C@@H]1O)C1=NC(=O)[N-]C(=O)C1=N2>>*N[C@H](C(*)=O)[C@@H](C)OP(=O)([O-])OC[C@@H](O)[C@@H](O)[C@@H](O)CN1C2=NC(=O)[N-]C(=O)C2=NC2=C1C=C(C)C(C)=C2.NC1=NC=NC2=C1N=CN2[C@@H]1O[C@H](COP(=O)([O-])[O-])[C@@H](O)[C@H]1O.[H+]
Status: approved, chemically balanced.

Enzymes curated in Swiss-Prot (14 proteins, 13 organisms):
- Vibrio cholerae serotype O1 (strain ATCC 39541 / Classical Ogawa 395 / O395): apbE (A5F5Y3; experimental; PMID:23558683)
- Buchnera aphidicola subsp. Baizongia pistaciae (strain Bp): apbE (Q89AP6; by similarity)
- Buchnera aphidicola subsp. Schizaphis graminum (strain Sg): apbE (O85292; by similarity)
- Chlamydia muridarum (strain MoPn / Nigg): apbE (Q9PKW2; by similarity)
- Chlamydia pneumoniae (Chlamydophila pneumoniae): apbE (Q9Z8K2; by similarity)
- Chlamydia trachomatis serovar D (strain ATCC VR-885 / DSM 19411 / UW-3/Cx): apbE (O84080; by similarity)
- Escherichia coli (strain K12): apbE (P0AB85; by similarity)
- Escherichia coli O157:H7: apbE (P0AB86; by similarity)
- Haemophilus influenzae (strain ATCC 51907 / DSM 11121 / KW20 / Rd): apbE (P44550; by similarity)
- Klebsiella variicola (strain 342) (Klebsiella pneumoniae): apbE1 (B5XP00; by similarity); apbE2 (B5XRA9; by similarity)
- Rhodobacter capsulatus (Rhodopseudomonas capsulata): rnfF (Q52718; by similarity)
- Salmonella typhimurium (strain LT2 / SGSC1412 / ATCC 700720): apbE (P41780; by similarity)
- Treponema pallidum (strain DSM 117211 / Nichols): apbE (O83774; by similarity)

Literature: PMID:23558683

Enzyme classification: EC 2.7.1.180, FAD:protein FMN transferase
Gene Ontology function: GO:7770036 flavin transferase activity
Cross-references: KEGG R10613; MetaCyc RXN-14461
Rhea entry RHEA:36847.
